Causal activity model. Organism: Saccharomyces cerevisiae S288C.

1. armadillo repeat domain binding, enabled by ATG13 [direct assay: PMID 31512555]
   input: VAC8 [PMID 31512555]
   part of: autophagy (happens during cellular response to nitrogen starvation) [PMID 32508216]
2. activity of VAC8 [mutant phenotype: PMID 32508216]
   is causally upstream of or within step 3 (establishment of organelle localization) [mutant phenotype: PMID 32508216]
3. establishment of organelle localization
   happens during: cellular response to nitrogen starvation [PMID 32508216]
4. activity of VAC8 [mutant phenotype: PMID 32508216]
   is causally upstream of or within step 5 (protein localization to phagophore assembly site) [mutant phenotype: PMID 32508216]
5. protein localization to phagophore assembly site
   happens during: cellular response to nitrogen starvation [PMID 32508216]
   input: ATG13 [PMID 32508216]

Gene products: ATG13, VAC8

Model: ATG13 VAC8 Scer During Nitrogen Starvation-Induced Autophagy